Pathway figure: Proposed biosynthetic pathway of asperfuranone and compound 1 from native AfoE (upper) and hybrid AfoE (lower)
Paper: Engineering of an “unnatural” natural product by swapping polyketide synthase domains in Aspergillus nidulans. Ting Liu, et al. J Am Chem Soc. ;133(34):13314-13316. PMC3350771, F2
